EC 2.3.1.66: leucine N-acetyltransferase

Class: Transferases (EC 2.-.-.-) > Acyltransferases (EC 2.3.-.-) > Transferring groups other than amino-acyl groups (EC 2.3.1.-)
Reaction catalysed:
- L-leucine + acetyl-CoA = N-acetyl-L-leucine + CoA + H(+)
Rhea reactions: L-leucine + acetyl-CoA = N-acetyl-L-leucine + CoA + H(+) (RHEA:20089)
Comments:
- Propanoyl-CoA can act, more slowly, as donor.
- L-arginine, L-valine, L-phenylalanine and peptides containing L-leucine can act as acceptor.
